Pathway figure: Avian Models for Human Carcinogenesis—Recent Findings from Molecular and Clinical Research
Paper: Avian Models for Human Carcinogenesis—Recent Findings from Molecular and Clinical Research. Julia Niebora, et al. Cells. 2024 Nov;13(21). PMC11544849, F4
Possible Homo sapiens genes, matched automatically to the figure's text: CDH1, CTNNB1, EGF

Caption: Significance of the E-cadherins and their signaling pathway in tumorigenesis
